Organism: Homo sapiens
Category: Metabolite Pathway / Metabolic

Description
Iodipamide is a contrast agent used in cholangiography and cholecystography. Organic iodine compounds block x-rays as they pass through the body, thereby allowing body structures containing iodine to be delineated in contrast to those structures that do not contain iodine. The degree of opacity produced by these iodinated organic compounds is directly proportional to the total amount (concentration and volume) of the iodinated contrast agent in the path of the x-rays. Iodipamide's primary excretion through the hepato-biliary system and concentration in bile allows visualization of the gallbladder and biliary ducts. iodipamide is carried to the liver where it is rapidly secreted. The contrast medium appears in the bile within 10 to 15 minutes after injection, thus permitting visualization of the hepatic and common bile ducts, even in cholecystectomized patients. The biliary ducts are readily visualized within about 25 minutes after administration, except in patients with impaired liver function. The gallbladder begins to fill within an hour after injection; maximum filling is reached after two to two and one-half hours. The contrast medium is finally eliminated in the feces without passing through the enterohepatic circulation, except for approximately 10 percent of the intravenously administered dose which is excreted through the kidneys.

Proteins
Solute carrier organic anion transporter family member 1B1 (SLCO1B1, Q9Y6L6)

Compounds and other labels in the diagram
Iodipamide; Liver

References
PMID 29126136, PMID 10358072, PMID 10601278, PMID 10644574

Pathway: Iodipamide Metabolism (SMP0126892)